A human disease entry

[Genes]
  CUBN (cubilin)

This disease is Chronic benign proteinuria.
KEGG disease H02972
Category: Inherited metabolic disorder

Chronic benign proteinuria (PROCHOB) is an autosomal recessive condition caused by C-terminal CUBN variants, leading to isolated proteinuria without kidney dysfunction and hypoalbuminemia. CUBN encodes for cubilin, an intestinal and proximal tubular uptake receptor.

[Classification]
  Human diseases in ICD-11 classification > 21 Symptoms, signs or clinical findings, not elsewhere classified > Symptoms, signs or clinical findings of the genitourinary system > Clinical findings on examination of urine, without diagnosis > MF96  Proteinuria

[Cross-references]
  ICD-11: MF96.Y
  OMIM: 618884

[References]
  Bedin M et al. Human C-terminal CUBN variants associate with chronic proteinuria and normal renal function. J Clin Invest 130:335-344 (2020) doi:10.1172/JCI129937
  Sakakibara N and Nozu K. Tubular proteinuria due to hereditary endocytic receptor disorder of the proximal tubule: Dent disease and chronic benign proteinuria. Pediatr Nephrol 40:3367-3377 (2025) doi:10.1007/s00467-025-06745-x
